Reaction: 2 Phosphatidylglycerol = Cardiolipin + 50 glycerol
Not balanced or not checked.
Compounds:
- Phosphatidylglycerol (MNXM725992; seedM:cpd11652), C8H12O10P*2, charge -1, SMILES [*]C(=O)OC[C@H](COP(=O)([O-])OC[C@@H](O)CO)OC([*])=O
- Cardiolipin (MNXM731150; seedM:cpd12801), C13H16O17P2*4, charge -2, SMILES [*]C(=O)OC[C@H](COP(=O)([O-])OCC(O)COP(=O)([O-])OC[C@@H](COC([*])=O)OC([*])=O)OC([*])=O
- glycerol (MNXM89612; chebi:17754), C3H8O3, charge 0, SMILES OCC(O)CO

The same reaction in each source database:
- ModelSEED: 0.04 Phosphatidylglycerol = Glycerol + 0.02 Cardiolipin

Names: cardiolipin synthase reversible; CLPNS2_PA

Source identifiers: ModelSEED rxn13818
MetaNetX MNXR144881
